5-Methylcytosine
Gobiocypris rarus, Comparative Toxicogenomics Database, MeSH D044503

Effects on cell and tissue processes:
- [bisphenol A results in decreased positive regulation of DNA demethylation] which results in increased abundance of 5-Methylcytosine, in Testis (PMID 28030787)
